Relations of Homo sapiens COPE in Comparative Toxicogenomics Database, through Pathway Commons

COPE is affected by 1-chloro-2,4-dinitrobenzene; 14-Deoxy-11,12-didehydroandrographolide [PMID 22101062]; 2,3,7,8-tetrachlorodibenzodioxine [PMID 21296121, 32109520]; 2,4,6-tribromophenol [PMID 31675489]; 3,3',5,5'-tetrabromobisphenol A [PMID 31675489]; FR900359 [PMID 37730182]; Resveratrol [PMID 23557933]; Selenium [PMID 19244175]; Vitamin E [PMID 19244175]; aflatoxin B1 [PMID 27153756]; bisphenol A [PMID 37567409]; bisphenol F [PMID 34186270]; bufalin [PMID 23091618]; butan-1-ol [PMID 29432896]; caffeine [PMID 35688186]; cobalt dichloride [PMID 16622835, 19376846]; coumarin [PMID 35688186]; cyclosporin A [PMID 20106945, 21632981, 25562108]; hydralazine [PMID 17183730]; ivermectin [PMID 32959892]; quercetin [PMID 21632981]; sodium arsenite [PMID 30528433]; sunitinib [PMID 31533062]; tert-butyl hydroperoxide [PMID 15336504]; tunicamycin [PMID 29453283].
COPE is affected by valproic acid [PMID 17183730, 29154799].